A drug

Properties:
  Formula: Ag. F. 2NH3
  Exact mass: 159.9566
  Mol weight: 160.93

Efficacy:
  Analgesic

Name of this drug: Silver diammine fluoride (JAN)
KEGG drug D01502
Also called: Saforide (TN)

Classification:
  Therapeutic category of drugs in Japan > 2  Agents affecting individual organs > 27  Dental preparations > 279  Miscellaneous > 2790  Miscellaneous

Comment:
  Therapeutic category: 2790
  Product: D01502<JP>

Cross-references:
  CAS: 34445-07-3
  PubChem: 7848565
  ChEBI: 32129
